3,4-dichloroisocoumarin
organism not stated, Comparative Toxicogenomics Database, MeSH C046235

3,4-dichloroisocoumarin results in decreased activity of protein:
- MBTPS1 (PMID 21355074)
